Reaction: NADH + H(+) + O2 + 2,4-Dichlorotoluene = 4,6-Dichloro-3-methyl-cis-1,2-dihydroxycyclohexa-3,5-diene + NAD(+)
Mass and charge balanced.
Compounds:
- NADH (MNXM10; chebi:57945), C21H27N7O14P2, charge -2, SMILES NC(=O)C1=CN([C@@H]2O[C@H](COP(=O)([O-])OP(=O)([O-])OC[C@H]3O[C@@H](N4C=NC5=C4N=CN=C5N)[C@H](O)[C@@H]3O)[C@@H](O)[C@H]2O)C=CC1
- H(+) (MNXM1; mnx:PROTON), H, charge 1, SMILES [H+]
- O2 (MNXM735438; chebi:15379), O2, charge 0, SMILES O=O
- 2,4-Dichlorotoluene (MNXM9764; chebi:81651), C7H6Cl2, charge 0, SMILES CC1=C(Cl)C=C(Cl)C=C1
- 4,6-Dichloro-3-methyl-cis-1,2-dihydroxycyclohexa-3,5-diene (MNXM164282; chebi:81652), C7H8Cl2O2, charge 0, SMILES CC1=C(Cl)C=C(Cl)[C@H](O)[C@@H]1O
- NAD(+) (MNXM8; chebi:57540), C21H26N7O14P2, charge -1, SMILES NC(=O)C1=CC=C[N+]([C@@H]2O[C@H](COP(=O)([O-])OP(=O)([O-])OC[C@H]3O[C@@H](N4C=NC5=C4N=CN=C5N)[C@H](O)[C@@H]3O)[C@@H](O)[C@H]2O)=C1

The same reaction in each source database:
- KEGG: 2,4-Dichlorotoluene + NADH + Oxygen + H+ <=> 4,6-Dichloro-3-methyl-cis-1,2-dihydroxycyclohexa-3,5-diene + NAD+
- ModelSEED: NADH + O2 + H+ + 2,4-Dichlorotoluene = NAD + 4,6-Dichloro-3-methyl-cis-1,2-dihydroxycyclohexa-3,5-diene

Names: R09201
EC numbers: 1.14.12.-
Source identifiers: KEGG R09201, ModelSEED rxn16063
MetaNetX MNXR112638
